# Zur regulon

Organism: Bacillus amyloliquefaciens FZB42
Source: RegPrecise 3
Regulator type: Transcription factor
Regulation mode: repressor
Size: 8 genes in 5 operons
Method: comparative genomics reconstruction; positions are relative to the first gene's start codon

Regulated operons:
Operon yciC
  Sites: TAAATAGTAACGATTACGATTTA at -103 (score 6.6); TAAATCGTAATCATTCTATTTTG at -38 (score 5.7)
  yciC (RBAM_003550): Putative metal chaperone, involved in Zn homeostasis, GTPase of COG0523 family
Operon rpsN2
  Site: CAAAACGTAATTATTACGATTTG at -37 (score 6.7)
  rpsN2 (RBAM_009150): 30S ribosomal protein S14
Operon rpmGA1
  Site: TAAAACGTAATAATTACGATTTG at -40 (score 6.8)
  rpmGA1 (RBAM_022140): 50S ribosomal protein L33
Operon rpmE2-ytiB
  Site: TAAAACGTAATTATTACGATTTG at -39 (score 6.8)
  rpmE2 (RBAM_027710): 50S ribosomal protein L31 type B
  ytiB (RBAM_027700): Carbonic anhydrase (EC 4.2.1.1)
Operon adcA-adcC-adcB
  Sites: CAAAACGTAATTACTTCGTTTTA at -105 (score 5.8); GAAATCGTCATCATTCTGATTTA at -42 (score 5.5)
  adcA (RBAM_003110): Mn2+/Zn2+ ABC transporter Zn(II)-binding lipoprotein
  adcC (RBAM_003120): Mn2+/Zn2+ ABC transporter ATP-binding protein
  adcB (RBAM_003130): Mn2+/Zn2+ ABC transporter permease

Biological process: Zinc homeostasis
Effector: Zinc ion, (Zn2+)
Regulator family: FUR
Regulator locus tag: RBAM_023410
Regulog: Zur - Bacillales
